# PAICS
Type: protein
Organism: Homo sapiens
Identifier: P22234
Protein name: Bifunctional phosphoribosylaminoimidazole carboxylase/phosphoribosylaminoimidazole succinocarboxamide synthetase

Targets:
1. PAICS up-regulates the quantity of 5-amino-1-(5-phosphonato-D-ribosyl)imidazolium-4-carboxylate(2-) (small molecule) by chemical modification. PMID 33179964
2. PAICS up-regulates the quantity of SAICAR(4-) (small molecule) by chemical modification. PMID 33179964
3. PAICS down-regulates the quantity of 5-amino-1-(5-phosphonato-D-ribosyl)imidazolium-4-carboxylate(2-) (small molecule) by chemical modification. PMID 33179964
4. PAICS down-regulates the quantity of 5-amino-1-(5-phosphonato-beta-D-ribosyl)imidazol-3-ium (small molecule) by chemical modification. PMID 33179964
5. PAICS down-regulates the quantity of L-aspartate(1-) (small molecule) by chemical modification. PMID 33179964